Reaction: 1,2-Diacyl-sn-glycerol(22:6(4Z,7Z,10Z,13Z,16Z,19Z)/18:1(9Z)) + ATP = 1-4,7,10,13,16,19-docosahexaenoyl-2-9-octadecenoyl-sn-glycerol-3-phosphate + ADP
Not balanced or not checked.

The same reaction in each source database:
- BiGG: ADP C10H12N5O10P2 + H+ + 1-4,7,10,13,16,19-docosahexaenoyl-2-9-octadecenoyl-sn-glycerol-3-phosphate = ATP C10H12N5O13P3 + 1,2-Diacyl-sn-glycerol(22:6(4Z,7Z,10Z,13Z,16Z,19Z)/18:1(9Z))

Names: Diacylglycerol kinase(22:6(4Z,7Z,10Z,13Z,16Z,19Z)/18:1(9Z))

Source identifiers: BiGG DAGK_DHA_OLE_c
MetaNetX MNXR155587
